Possible Homo sapiens genes, matched automatically to the figure's text: PIN1, ARF4

Caption: Crosstalk regulation involving tryptophan metabolites under biotic stress.(A) The crosstalk between tryptophan metabolites regulates resistance to biotic stress. Under biotic stress, the crosstalk among auxin, melatonin, and IGs enhance plant defenses against pathogens, repel insects, and reduce susceptibility by regulating proteins such as TIR1 and PIN1/2, which are involved in auxin homeostasis and transport. Transcription factors MYB34, MYB51, MYB122, and WRKY33 modulate the metabolic flux of the IAOx pathway, facilitating the production of defense compounds including IGs, camalexin, and 4-OH-ICN. WRKY24 regulates the balance between melatonin and auxin during biotic stress. Additionally, melatonin directs sulfur and nitrogen metabolism into IG biosynthetic pathways, promoting IG production.(B) The crosstalk between tryptophan metabolites and other phytohormones regulates resistance to biotic stress. Auxin, regulated by phytohormones such as SA and JA, balances growth and defense through mediation of auxin homeostasis and signaling components, including GH3.5. Melatonin, induced by NO and ROS, activates plant immunity via the OXI1/MAPKKK3-MKK4/5/7/9-MPK3/6 cascade, stimulating SA to enhance resistance to biotic stress. Melatonin also induces JA and ET pathways to activate pathogen-resistance proteins. Furthermore, IG and camalexin production, stimulated by SA, JA, and ET, reinforces plant defenses. Melatonin increases MeJA levels, which elevate the signaling molecule H2S and induce defense-related enzymes such as TI, CI, PPO, and PAL. Additionally, S-nitrosylation of the melatonin synthase COMT2 and sulfenylation of the auxin synthase TSB1 contribute to balancing plant growth and defense responses. All figures were created with BioRender (BioRender.com)
Paper: Sophisticated crosstalk of tryptophan-derived metabolites in plant stress responses. Shuang Wang, et al. Plant Commun. 2025 Sep 08;6(9). PMC12447450, F4
Pathway figure: Crosstalk regulation involving tryptophan metabolites under biotic stress
